# Methylenetetrahydrofolate Reductase Deficiency (MTHFRD) (SMP0000340, PW000104)

Organism: Homo sapiens
Category: Metabolite Pathway / Disease

## Summary
Methylenetetrahydrofolate reductase deficiency (MTHFRD; Homocystinuria due to defect of n(5,10)-methylene THF deficiency) is caused by a defect in the MTHFR gene which codes for methylenetetrahydrofolate reductase. Methylenetetrahydrofolate reductase catalyzes the conversion of 5,10-methylenetetrahydrofolate to 5-methyltetrahydrofolate, a co-substrate for homocysteine remethylation to methionine. A defect in this enzyme results in accumulation of homocysteine and methionine in both plasma and urine. Some of the symptoms and signs include mental retardation, withdrawal, hallucinations, delusions, muscle weakness. Some patients remain asymptomatic until adulthood.

## Proteins
S-methyl-5'-thioadenosine phosphorylase (MTAP, Q13126); S-adenosylmethionine synthase isoform type-2 (MAT2A, P31153); Methionine--tRNA ligase, cytoplasmic (MARS1, P56192); Spermidine synthase (SRM, P19623); Cystathionine gamma-lyase (CTH, P32929); Betaine--homocysteine S-methyltransferase 1 (BHMT, Q93088); S-adenosylmethionine decarboxylase proenzyme (AMD1, P17707); L-amino-acid oxidase (IL4I1, Q96RQ9); Cystathionine beta-synthase (CBS, P35520); Serine hydroxymethyltransferase, cytosolic (SHMT1, P34896); DNA (cytosine-5)-methyltransferase 1 (DNMT1, P26358); Methionine adenosyltransferase 2 subunit beta (MAT2B, Q9NZL9); Methylenetetrahydrofolate reductase (MTHFR, P42898); Choline dehydrogenase, mitochondrial (CHDH, Q8NE62); Methionine-R-sulfoxide reductase B3 (MSRB3, Q8IXL7); Methionine-R-sulfoxide reductase B2, mitochondrial (MSRB2, Q9Y3D2)

## Metabolites
10-Formyltetrahydrofolate; 2-Ketobutyric acid; 2-Oxo-4-methylthiobutanoic acid; 5'-Methylthioadenosine; 5,10-Methylene-THF; 5-Methyltetrahydrofolic acid; 5-Methylthioribose 1-phosphate; Acceptor; Adenosine; Adenosine monophosphate; Adenosine triphosphate; Ammonia; Carbon dioxide; Choline; Dimethylglycine; Glycine; Homocysteine; Hydrogen peroxide; L-Cystathionine; L-Cysteine; L-Homoserine; L-Methionine; L-Serine; Methionine sulfoxide; NAD; NADH; Oxygen; Phosphate; Putrescine; Pyrophosphate; Reduced acceptor; S-Adenosylhomocysteine; S-Adenosylmethioninamine; S-Adenosylmethionine; Sarcosine; Spermidine; Tetrahydrofolic acid; Water; oxidized thioredoxin; reduced thioredoxin; Betaine

## Reactions and transport
1. S-Adenosylmethionine => Carbon dioxide + S-Adenosylmethioninamine; enzyme: S-adenosylmethionine decarboxylase proenzyme (AMD1); EC 4.1.1.50; in Cytosol
2. S-Adenosylmethioninamine + Putrescine => 5'-Methylthioadenosine + Spermidine; enzyme: Spermidine synthase (SRM); EC 2.5.1.16; in Cytosol
3. Phosphate + 5'-Methylthioadenosine => 5-Methylthioribose 1-phosphate + L-Methionine; enzyme: S-methyl-5'-thioadenosine phosphorylase (MTAP); EC 2.4.2.28; in Cytosol
4. L-Methionine + oxidized thioredoxin => Methionine sulfoxide + reduced thioredoxin; enzyme: Methionine-R-sulfoxide reductase B2, mitochondrial (MSRB2); EC 1.8.4.-; in Mitochondrion
5. tRNA(Met) + Adenosine triphosphate + L-Methionine => Adenosine monophosphate + Pyrophosphate + L-Methionyl-tRNA(Met); enzyme: Methionine--tRNA ligase, cytoplasmic (MARS1); EC 6.1.1.10; in Cytosol
6. L-Methionyl-tRNA(Met) + 10-Formyltetrahydrofolate => Tetrahydrofolic acid + N-formylmethionyl-tRNA(fMet); in Cytosol
7. Tetrahydrofolic acid + L-Serine => Glycine + 5,10-Methylene-THF + Water; enzyme: Serine hydroxymethyltransferase, cytosolic (SHMT1); EC 2.1.2.1; in Cytosol
8. S-Adenosylmethionine + Glycine => S-Adenosylhomocysteine + Sarcosine; enzyme: DNA (cytosine-5)-methyltransferase 1 (DNMT1); EC 2.1.1.37; in Nucleus
9. NADH + 5,10-Methylene-THF => NAD + 5-Methyltetrahydrofolic acid; enzyme: Methylenetetrahydrofolate reductase (MTHFR); EC 1.5.1.20; in Cytosol
10. L-Methionine + oxidized thioredoxin => Methionine sulfoxide + reduced thioredoxin; enzyme: Methionine-R-sulfoxide reductase B3 (MSRB3); EC 1.8.4.-; in Mitochondrion
11. Oxygen + L-Methionine + Water => 2-Oxo-4-methylthiobutanoic acid + Ammonia + Hydrogen peroxide; enzyme: L-amino-acid oxidase (IL4I1); EC 1.4.3.2; in Cytosol
12. Adenosine triphosphate + L-Methionine + Water => Phosphate + Pyrophosphate + S-Adenosylmethionine; enzyme: S-adenosylmethionine synthase (MAT2B, MAT2A); EC 2.5.1.6; in Cytosol
13. L-Homoserine + L-Serine => L-Cystathionine + Water; enzyme: Cystathionine beta-synthase (CBS); EC 4.2.1.22; in Cytosol
14. L-Cystathionine => Homocysteine; enzyme: Betaine--homocysteine S-methyltransferase 1 (BHMT); EC 2.1.1.5; in Cytosol
15. L-Serine + Homocysteine => Water + L-Cystathionine; enzyme: Cystathionine beta-synthase (CBS); EC 4.2.1.22; in Cytosol
16. L-Cystathionine + Water => L-Cysteine + 2-Ketobutyric acid; enzyme: Cystathionine gamma-lyase (CTH); EC 4.4.1.1; in Cytosol
17. 5-Methyltetrahydrofolic acid + Homocysteine => Tetrahydrofolic acid + L-Methionine; in Cytosol
18. Choline + Acceptor => Reduced acceptor + Betaine; enzyme: Choline dehydrogenase, mitochondrial (CHDH); EC 1.1.99.1; in Mitochondrion
19. Betaine + Homocysteine => Dimethylglycine + L-Methionine; enzyme: Betaine--homocysteine S-methyltransferase 1 (BHMT); EC 2.1.1.5; in Cytosol
20. S-Adenosylhomocysteine + Water => Adenosine + Homocysteine; in Cytosol

## Linked pathways
Sulfate/Sulfite Metabolism (SMP0000041) via Homocysteine; Glycine and Serine Metabolism (SMP0000004) via L-Homoserine; Cysteine Metabolism (SMP0000013) via L-Cysteine

## References
PMID 11181567, PMID 7825569, PMID 7647779, PMID 8940272, PMID 10961793, PMID 28520345, PMID 8505317, PMID 9056951, PMID 14702039, PMID 9680386, PMID 8826441, PMID 8968737, PMID 8968735, PMID 9013615, PMID 12574942